A KEGG ortholog group

[Pathways]
Cadherin signaling (map04519)
Tight junction (map04530)

[Diseases]
Craniofaciocardiohepatic syndrome (H03021)

The ortholog described above: angiomotin like
KEGG ortholog K06104
Symbol: AMOTL

[Genes in model organisms]
Homo sapiens (human): AMOTL1, AMOTL2
Mus musculus (house mouse): Amotl2, Amotl1
Caenorhabditis elegans (nematode): F59C12.3
Rattus norvegicus (rat): Amotl1, Amotl2
Danio rerio (zebrafish): amotl1, amotl2a, amotl2b

[References]
Bratt A et al. Angiomotin belongs to a novel protein family with conserved coiled-coil and PDZ binding domains. Gene 298:69-77 (2002) doi:10.1016/S0378-1119(02)00928-9
